SynGO synapse annotation of Rnf10
Organism: Rattus norvegicus
Type: Gene Ontology causal activity model
Rationale: RNF-10 is a protein with synaptic and nuclear localization that contains two NLS within its sequence, suggesting its role as a synaptonuclear messenger. Treatment with Bicuculine to increase network activity induced a reduction of RNF-10 immunoreactivity in synapses and a simultaneous enhancement in the nucleus. This effect is nicely monitored by using an photo convertible RNF-10, which is photo converted in distal dendrites upon application of bicuculine and whose fluorescence can be observe in the nucleus over time. Translocation of RNF10 is dependent on activation of synaptic NMDA receptors. Interestingly, RNF10 can interact with importins alpha, and bicuculin treatment enhanced the interaction between RNF10 and importin alpha1, suggesting an importin-dependent nuclear translocation of RNF10. Photoconversion experiments performed after induction of LTP using field stimulation reveals that RNF10 accumulated in the nucleus after long distance protein transport. This was corroborated using a different approach in which levels of RNF10 in the nuclear fraction were assessed after induction of cLTP in primary hippocampal cultures, which revealed an enrichment of RNF10. Finally, downregulation of RNF10 levels by means of a shRNA revealed that lacking of RNF10 prevented expression of target genes such as p21waf/cip1 and Ophn1.. Experimental description: From M&M: -Post-synaptic densities (PSDs) from rat hippocampus were used. -Hippocampal neuronal primary cultures were prepared from embryonic day 18-19 (E18-E19) rat hippocampi. -Co-immunoprecipitation assay was done using hippocampi from adult rats. -shRNA target gene for RNF10 was accession number NM_001011904.1. - For viral constructs, human flag-RNF10 sequence was used. - The sequence for the RNF10-tdEOS is not specified.
Gene products: Rnf10

Annotated activities:
1. activity of Rnf10 [RNAi, cell fractionation, cell-based assay, confocal microscopy, fluorescence recovery after photobleaching, immunodetection assay, over expression analysis, qualitative western immunoblotting: PMID 26977767]
   part of: postsynapse to nucleus signaling pathway (occurs in glutamatergic synapse (part of hippocampal formation)) [PMID 26977767]